Relations between molecules in a Homo sapiens pathway from Biofactoid.
These relations were computed from reaction records, so a cited paper may support only one of the underlying steps.

ARRDC5 interacts with ATP6V1A.

Genes (2): ARRDC5, ATP6V1A

Pathway: Comparative Interactome Analysis of α-arrestin Families in Human and Drosophila